Organism: Shewanella sp. (strain MR-4)

Sub-pathway: N-formimidoyl-L-glutamate from L-histidine
Step 2 of 3: Urocanate hydratase, gene hutU (Shewmr4_0099), UniProt Q0HP37, EC 4.2.1.49
  4-imidazolone-5-propanoate = trans-urocanate + H2O [RHEA:13101]
  Cofactors: NAD(+)
  Location: Cytoplasm
  Evidence for the pathway: by sequence model
Step 3 of 3: Imidazolonepropionase, gene hutI (Shewmr4_0097), UniProt Q0HP39, EC 3.5.2.7
  4-imidazolone-5-propanoate + H2O = N-formimidoyl-L-glutamate [RHEA:23660]
  Cofactors: Zn(2+), Fe(3+)
  Location: Cytoplasm
  Function: Catalyzes the hydrolytic cleavage of the carbon-nitrogen bond in imidazolone-5-propanoate to yield N-formimidoyl-L-glutamate. It is the third step in the universal histidine degradation pathway.
  Evidence for the pathway: by sequence model

Pathway: L-histidine degradation into L-glutamate (amino-acid degradation) in Shewanella sp. (strain MR-4).
